2-(9Z,12Z-octadecadienoyl)-glycerol (cpd40587) in ModelSEED biochemistry

formula C21H38O4, charge 0; SMILES CCCCC/C=C\C/C=C\CCCCCCCC(=O)OC(CO)CO; InChIKey IEPGNWMPIFDNSD-HZJYTTRNSA-N

Synonyms: 1,3-dihydroxypropan-2-yl (9Z,12Z)-octadeca-9,12-dienoate; 2-Glyceryl 9,12-octadecadienoate; 2-Linoleoylglycerol; 2-Monolinolein; 2-Monolinoleoylglycerol; Glyceryl 2-linoleate; MG (0:0/18:2(n-6)/0:0); beta-Monolinolein

ChEBI 75457

Formed in:
- H2O + 1-(9Z-octadecenoyl)-2-(9Z,12Z-octadecadienoyl)-sn-glycerol => H+ + Oleate + 2-(9Z,12Z-octadecadienoyl)-glycerol (rxn50827)
Consumed in:
- H2O + 2-(9Z,12Z-octadecadienoyl)-glycerol => H+ + Glycerol + Linoleate (rxn51973)